Tetanus immune globulin (USP)
KEGG drug D06089
Also called: Bay Tet (TN)

## Efficacy
Immunizing agent (passive), Prophylactic (tetanus)

## Classification
Anatomical Therapeutic Chemical (ATC) classification > J ANTIINFECTIVES FOR SYSTEMIC USE > J06 IMMUNE SERA AND IMMUNOGLOBULINS > J06B IMMUNOGLOBULINS > J06BB Specific immunoglobulins > J06BB02 Tetanus immunoglobulin

## Comment
ATC code: J06BB02
Chemical structure group: DG00670
Product (DG00670): D08782<JP> D08791<JP> D08801<JP>

## Cross-references
PubChem: 47207747
